Caption: Regulation of autophagy by mTOR-dependent and -independent pathways. Rapamycin or its analog CCI-779 inhibit mTORC1, causing activation of the ULK complex and the Vps34-beclin 1 complex to induce autophagy. Autophagy can also be induced upon overexpression of beclin 1, or of a peptide derived from it, respectively. A variety of mTOR-independent means to induce autophagy have been described, which seem to work along a cyclical pathway involving changes in cAMP, inositol signalling and intracellular calcium levels. Increased cAMP levels seem to inhibit autophagy, and blocking adenylate cyclase induces autophagy. cAMP activates PLC, generating IP3, which seems to inhibit autophagy. IP3 causes calcium release from ER stores, and increased intracellular calcium inhibits autophagy. Therefore, decreasing cytosolic calcium levels by blocking calcium release from the ER, or by blocking calcium entry through calcium channels, enhances autophagy. Similarly, decreasing intracellular free inositol or IP3 levels induces autophagy. Calcium also activates calpain, which in turn activates adenylate cyclase through Gsalpha, thereby creating a negative feedback loop resulting in the generation of more IP3, more calcium release from internal stores, and more autophagy inhibition. The precise mechanism(s) by which calcium inhibits autophagy remain unclear, but involve both early steps by inhibiting autophagosome synthesis, as well as late steps by interfering with autophagosome-lysosome fusion. Apart from these pathways, autophagy can also be upregulated by expression of TFEB, causing a coordinated increase in the expression of autophagy-related and lysosomal genes, by spermidine and resveratrol, which cause varied epigenetic changes to enhance autophagic flux, and by LAMP2A, which causes an increase in CMA. For further details see text.
Paper: Targeting the Autophagy/Lysosomal Degradation Pathway in Parkinson´s Disease. Pilar Rivero-Ríos, et al. Curr Neuropharmacol. 2016 Apr;14(3):238-249. PMC4857622, F3
Pathway figure: Regulation of autophagy by mTOR-dependent and -independent pathways
